UBR5 (ubiquitin protein ligase E3 component n-recognin 5)
Signalling relations curated in SPIKE. Organism: Homo sapiens.

- Upstream: ATM regulates (effect not stated) UBR5 by phosphorylation [Matsuoka 2007, PMID 17525332]
- Interacts with: PAIP2 [PMID 16601676]; MED26 (Y2H) [PMID 17145710]; UBE2E1 (Y2H) [PMID 19549727]; UBE2L6 (Y2H) [PMID 19549727]; RELA (Y2H) [PMID 14743216, 17145710]; MCRS1 (Y2H) [PMID 17145710, 17353931]; UBE2E3 (Y2H) [PMID 19549727]; MAGED1 (Y2H) [PMID 17145710, 17353931]; MED19 (Y2H) [PMID 17145710]; SMAD2 (Y2H) [PMID 15231748]